2-hydroxyhexanoate + O2 = 2-oxohexanoate + H2O2
Rhea reaction RHEA:69372

Left side:
- 2-hydroxyhexanoate: CHEBI:133738; formula C6H11O3, charge -1; SMILES CCCCC(O)C(=O)[O-]
- O2 [dioxygen]: CHEBI:15379; formula O2, charge 0; SMILES O=O
Right side:
- 2-oxohexanoate: CHEBI:35177; formula C6H9O3, charge -1; SMILES CCCCC(=O)C(=O)[O-]
- H2O2 [hydrogen peroxide]: CHEBI:16240; formula H2O2, charge 0; SMILES OO
Reaction SMILES (left to right): CCCCC(O)C(=O)[O-].O=O>>CCCCC(=O)C(=O)[O-].[H]OO[H]
Status: approved, chemically balanced.
Specific form of: a 2-hydroxy carboxylate + O2 = a 2-oxocarboxylate + H2O2 (RHEA:67936)

Enzymes curated in Swiss-Prot (3 proteins, 2 organisms):
- Arabidopsis thaliana (Mouse-ear cress): GLO3, Peroxisomal (S)-2-hydroxyacid oxidase GLO3 (Q24JJ8; physiological direction left-to-right; experimental; PMID:24408912); GLO4, Peroxisomal (S)-2-hydroxyacid oxidase GLO4 (Q9LJH5; physiological direction left-to-right; experimental; PMID:24408912)
- Rattus norvegicus (Rat): Hao2, 2-Hydroxyacid oxidase 2 (Q07523; physiological direction left-to-right; curator inference; PMID:3061453)

Literature: PMID:24408912
